Tmprss6
Organism: Mus musculus
Protein name: Transmembrane protease serine 6

Receptors in cell-cell communication lists:
1. Hjv (Hemojuvelin): listed by ConnectomeDB2025; inferred from the human pair; PMID 18976966